extrinsic prothrombin activation pathway

Organism: Homo sapiens
Source: BioCarta (as imported by the Pathway Interaction Database) extrinsicpathway

Steps (the source gives no order; links and order are inferred where one step's product is used by another):

Step 1.
Outputs: TF (F3)
Compartment: extracellular region
Activators (+): the process response to wounding
Followed by: step 2, step 4

Step 2.
Inputs: F VII (F7)
Outputs: F VIIa
Compartment: extracellular region
Enzyme or catalyst: TF (F3)
Negative regulators: TFPI
Followed by: step 3, step 4

Step 3.
Inputs: F X (F10)
Outputs: F Xa
Compartment: extracellular region
Enzyme or catalyst: F VIIa | calcium
Negative regulators: antithrombin III (SERPINC1)
Followed by: step 4

Step 4. Complex assembly
Inputs: F VIIa + F Xa + TF (F3)
Outputs: F Xa/TF/F VIIa
Compartment: extracellular region
Where:
  F Xa/TF/F VIIa = complex of F VIIa, F Xa, TF (F3)
Followed by: step 5, step 6

Step 5.
Inputs: F V (F5)
Outputs: F Va
Compartment: extracellular region
Enzyme or catalyst: calcium | F Xa/TF/F VIIa
Negative regulators: Protein C/Protein S {active}
Where:
  Protein C/Protein S {active} = complex of activated blood coagulation factor xiv (PROC), Protein S (PROS1)
Followed by: step 6

Step 6. Complex assembly
Inputs: F Va + F Xa/TF/F VIIa
Outputs: F Xa/TF/F VIIa/F Va
Compartment: extracellular region
Where:
  F Xa/TF/F VIIa/F Va = complex of F VIIa, F Xa, TF (F3), F Va
Followed by: step 7

Step 7.
Inputs: Prothrombin
Outputs: thrombofort (F2)
Compartment: extracellular region
Enzyme or catalyst: F Xa/TF/F VIIa/F Va | calcium
Followed by: step 10, step 8

Step 8. Complex assembly
Inputs: PAR1 (F2R) + thrombofort (F2) [extracellular region]
Outputs: Thrombin/Thrombin receptor
Where:
  Thrombin/Thrombin receptor = complex of thrombofort (F2), PAR1 (F2R)
Followed by: step 9

Step 9.
Inputs: Protein C/Protein S
Outputs: Protein C/Protein S {active}
Compartment: extracellular region
Enzyme or catalyst: Thrombin/Thrombin receptor
Where:
  Protein C/Protein S = complex of activated blood coagulation factor xiv (PROC), Protein S (PROS1)
Followed by: step 5

Step 10. Complex assembly
Inputs: thrombofort (F2) [extracellular region] + Fibrinogen [extracellular region]
Outputs: Thrombin/Fibrin
Negative regulators: antithrombin III (SERPINC1) [extracellular region]
Where:
  Fibrinogen = complex of fibrinogen gamma polypeptide (FGG), fibrinogen B beta polypeptide (FGB), fibrinogen A alpha polypeptide (FGA)
  Thrombin/Fibrin = complex of thrombofort (F2), fibrin

Members (13): F10, F2, F2R, F3, F5, F7, FGA, FGB, FGG, PROC, PROS1, SERPINC1, TFPI